The Stretch-activated Calcium Channel Auxiliary Protein, Mid1 (Mid1) Family (TC 8.A.41)
============================================================

Transporter Classification Database family. Class 8: Accessory Factors Involved in Transport; subclass 8.A: Auxiliary transport proteins. 8 transport systems.

8.A.41.1.1  Mid1 auxiliary subunit of strech-activated calcium channel, Cch1 (TC# 1.A.1.11.10).
  Example: Mid1 of Saccharomyes cerevisiae [Yeast]
  Protein: MID1 (P41821) - Stretch-activated cation channel MID1 - Saccharomyces cerevisiae (strain ATCC 204508 / S288c) (Baker's yeast) - 1 TMS - Cell membrane

8.A.41.1.2  Mid1 auxiliary protein with Cch1 (Liu and Gelli 2008).
  Example: Mid1 of Cryptococcus neoformans [Fungi]
  Protein: Q5KM96 - Calcium channel, putative - Cryptococcus neoformans var. neoformans serotype D (strain JEC21 / ATCC MYA-565) - 1 TMS

8.A.41.1.3  Mid1 of 558 aas
  Example: Mid1 of Candida albicans [Fungi]
  Protein: Q59ML1 - Putative uncharacterized protein MID1 - Candida albicans (strain SC5314 / ATCC MYA-2876) (Yeast) - 1 TMS

8.A.41.1.4  Mid1 of 618 aas. Homologous to the α2δ subunit of mammalian VIC calcium channels. Required for ascospore development (Cavinder et al. 2011).
  Example: Mid1 of Gibberella zeae (Wheat head blight fungus) (Fusarium graminearum) [Fungi]
  Protein: I1RTB7 - Uncharacterized protein - Gibberella zeae (strain PH-1 / ATCC MYA-4620 / FGSC 9075 / NRRL 31084) (Wheat head blight fungus) - 1 TMS

8.A.41.1.5  Mid1 of 653 aas. Required for virulence on rye (Bormann and Tudzynski 2009).
  Example: Mid1 of Claviceps purpurea [Fungi]
  Protein: C6GZ42 - Putative stretch-activated Ca channel - Claviceps purpurea (Ergot fungus) - 2 TMS

8.A.41.1.6  Mid1 component of the Ca2+ uptake system, Cch1/Mid1 in filamentous fungi. Required for high affinity calcium uptake and homeostasis but not for conidiation (Lew et al. 2008).
  Example: Mid1 of Neurospora crassa [Fungi]
  Protein: Q871R6 - Related to MID1 protein - Neurospora crassa - 1 TMS

8.A.41.1.7  Mid1 component of fission yeast Cch1/Mid1 (Yam8) Ca2+ channel complex (Ma et al., 2011).
  Example: Cch1/Mid1 of Schizosaccharomyces pombe Cch1 (O14234) Mid1 (Q10063) [Yeast]
  Protein: yam8 (Q10063) - Stretch-activated cation channel yam8 - Schizosaccharomyces pombe (strain 972 / ATCC 24843) (Fission yeast) - 4 TMS - Membrane / Single-pass membrane protein

8.A.41.1.8  Fungi
  Example: Calcium channel of Candida bubliniensis
  Protein: B9WHV4 - Stretch-activated cation channel, putative (Component of the high affinity calcium uptake system, putative) - Candida dubliniensis (strain CD36 / ATCC MYA-646 / CBS 7987 / NCPF 3949 / NRRL Y-17841) (Yeast) - 2 TMS